Text mining of the figure suggests these Homo sapiens genes: RHO, EGFR, CD81, LDLR, CLDN1, OCLN, NPC1L1, APOE

Caption: Hepatitis C virus life cycle. Following the initial binding of hepatitis C virus (HCV) to glycosaminoglycans present on heparan sulfate proteoglycans (HSPGs), to low-density lipoprotein receptor (LDLR), to scavenger receptor class B type 1 (SR-BI) and to CD81, the viral particles utilize different proteins, such as epidermal growth factor receptor (EGFR), Ras, Rho ephrin receptor A2 (EphA2), transferrin receptor 1 (TfR1), cholesterol transporter Niemann-Pick C1-like 1 (NPC1L1), claudin-1 (CLDN1) and occludin (OCLN), for entering into the cell by clathrin-mediated endocytosis. After the pH-dependent fusion between viral and target membranes, HCV RNA is released into the cytosol and translated at the rough ER, giving rise to a polyprotein that is then cleaved into mature viral proteins. Viral proteins together with host cell factors, induce the formation of the membranous web (MW), composed by vesicles as well as cytosolic lipid droplets (cLD) where the RNA replication occurs. Assembly of HCV particles probably starts in close proximity to the ER and lipid droplets. The viral envelope is acquired by budding into the ER at sites of lipoprotein synthesis. HCV particles are thought to be released via the constitutive secretory pathway in association with components of lipoproteins in order to produce a mature form of lipoviroparticles (LVP). This lipidation might occur either during budding (hybrid particle model; I) or during egress via interaction between the virion and lipoproteins (dual-particle model; II).
Paper: Hepatitis C virus relies on lipoproteins for its life cycle. Germana Grassi, et al. World J Gastroenterol. 2016 Feb 14;22(6):1953-1965. PMC4726671, F1
Pathway figure: Hepatitis C virus life cycle
